Ortholog: photosystem I subunit PsaO
KEGG ortholog K14332
Symbol: psaO

Pathways
Photosynthesis (map00195)
Metabolic pathways (map01100)

Functional classification
KEGG Orthology (KO) > Brite Hierarchies > Protein families: metabolism > Photosynthesis proteins
Photosynthesis proteins > Photosystem and electron transport system > Photosystem I (P700 chlorophyll a) [OT] > Other subunits in plants

Genes in model organisms
Arabidopsis thaliana (thale cress): PSAO
Oryza sativa japonica (Japanese rice): 4335799

References
Knoetzel J et al. PSI-O, a new 10-kDa subunit of eukaryotic photosystem I. FEBS Lett 510:145-8 (2002) doi:10.1016/s0014-5793(01)03253-7
Jensen PE et al. The PSI-O subunit of plant photosystem I is involved in balancing the excitation pressure between the two photosystems. J Biol Chem 279:24212-7 (2004) doi:10.1074/jbc.M403147200
